Reaction: H2O + 2-Aminobenzoyl-LQSP-3-nitrotyrosine-D <-> 2-Aminobenzoyl-LQ + SP-3-nitrotyrosine-D (SABIO-RK)

Hordeum vulgare: Cysteine endopeptidases (EC 3.4.22). Source: Substrate specificity of barley cysteine endoproteases EP-A and EP-B (PMID 9576795).
  - H2O + 2-Aminobenzoyl-LQSP-3-nitrotyrosine-D => 2-Aminobenzoyl-LQ + SP-3-nitrotyrosine-D